MNXR183038: reaction in the MetaNetX namespace

Reaction: UDP + nLc5Cer = a beta-D-Gal-(1->3)-beta-D-GlcNAc-(1->3)-beta-D-Gal-(1->4)-beta-D-Glc-(1<->1')-Cer(d18:1(4E)) + UDP-N-acetyl-alpha-D-glucosamine
Not balanced or not checked.
Compounds:
- UDP (MNXM1102128; chebi:58223), C9H11N2O12P2, charge -3, SMILES O=C1C=CN([C@@H]2O[C@H](COP(=O)([O-])OP(=O)([O-])[O-])[C@@H](O)[C@H]2O)C(=O)N1
- nLc5Cer (MNXM64809; hmdb:HMDB0062506), C52H92N2O28, charge 0, SMILES CCCCCCCCCCCCCC=C[C@@H](O)[C@H](CO[C@@H]1O[C@H](CO)[C@@H](O[C@@H]2O[C@H](CO)[C@H](O)[C@H](O[C@@H]3O[C@H](CO)[C@@H](O[C@@H]4O[C@H](CO)[C@H](O)[C@H](O[C@H]5O[C@H](CO)[C@H](O)[C@H](O)[C@H]5O)[C@H]4O)[C@H](O)[C@H]3N=C(C)O)[C@H]2O)[C@H](O)[C@H]1O)N=C(C)O
- a beta-D-Gal-(1->3)-beta-D-GlcNAc-(1->3)-beta-D-Gal-(1->4)-beta-D-Glc-(1<->1')-Cer(d18:1(4E)) (MNXM1103929; chebi:17292), C45H79N2O23*, charge 0, SMILES [*]C(=O)N[C@@H](CO[C@@H]1O[C@H](CO)[C@@H](O[C@@H]2O[C@H](CO)[C@H](O)[C@H](O[C@@H]3O[C@H](CO)[C@@H](O)[C@H](O[C@@H]4O[C@H](CO)[C@H](O)[C@H](O)[C@H]4O)[C@H]3NC(C)=O)[C@H]2O)[C@H](O)[C@H]1O)[C@H](O)/C=C/CCCCCCCCCCCCC
- UDP-N-acetyl-alpha-D-glucosamine (MNXM1104529; chebi:57705), C17H25N3O17P2, charge -2, SMILES CC(=O)N[C@H]1[C@@H](OP(=O)([O-])OP(=O)([O-])OC[C@H]2O[C@@H](N3C=CC(=O)NC3=O)[C@H](O)[C@@H]2O)O[C@H](CO)[C@@H](O)[C@@H]1O

The same reaction in each source database:
- ModelSEED rxn39569: UDP-N-acetylglucosamine + Lc4Cer = UDP + nLc5Cer
